hypothetical protein (PA3532)

Organism: Pseudomonas aeruginosa PAO1
Location: Cytoplasmic Membrane
General function: transmembrane transport

Gene Ontology:
Component: integral component of membrane
Process: transmembrane transport